# Pancreatic carboxypeptidase B (gene pCPB, UniProt B1PZ69, BMDBP01047)

Organism: Bos taurus
Type: enzyme
General function: Amino acid transport and metabolism

## Associated metabolites
Zinc